Organism: Homo sapiens
Assembly: Heterodimer

Components:
GMNN (Geminin, UniProt O75496), 1 copy
HOXD10 (Homeobox protein Hox-D10, UniProt P28358), 1 copy

Evidence: physical interaction evidence used in manual assertion (ECO:0000353); intact:EBI-21926534
References: PMID 14973489

Complex: HOXD10-Geminin transcriptional repressor complex
Complex Portal accession: CPX-6094
Also called: GEMI-HXC9 complex; Geminin-HXC9 complex; Gem-HXC9 complex; Geminin-HOX-C9 complex; GMNN-HOX-C9 complex

Plays a role in preventing the HOXD10 transcription factor from binding to DNA, thus inhibiting Hox-dependent transcriptional activation of downstream target genes.May also play a role in cell cycle progression, inhibiting the formation of the Cdt1-Geminin complex (CPX-659), thus inhibiting the function of Geminin in DNA replication licensing regulation.

Properties: The C-terminus of Geminin specifically binds to the Hox homeodomain.

Gene Ontology: transcription repressor complex (GO:0017053); transcriptional repressor activity, RNA polymerase II transcription regulatory region sequence-specific binding (GO:0001227); negative regulation of cell cycle (GO:0045786)